Synthesis: reactions of human microbiome metabolites

Source: MiMeDB, the Microbial Metabolites Database

Reactions (main precursor => main product)
CDP-DG(16:1(11Z)/28:0) => Cytidine monophosphate; enzyme: Cardiolipin synthase (CMP-forming); found in 1 microbe; source PathBank
CDP-DG(16:1(11Z)/28:1(11Z)) => Cytidine monophosphate; enzyme: Cardiolipin synthase (CMP-forming); found in 1 microbe; source PathBank
CDP-DG(16:1(11Z)/28:1(9Z)) => Cytidine monophosphate; enzyme: Cardiolipin synthase (CMP-forming); found in 1 microbe, among them Saccharomyces cerevisiae; source PathBank
CDP-DG(16:1(11Z)/30:0) => Cytidine monophosphate; enzyme: Cardiolipin synthase (CMP-forming); found in 1 microbe, among them Saccharomyces cerevisiae; source PathBank
CDP-DG(16:1(9Z)/22:0) => Cytidine monophosphate; enzyme: Cardiolipin synthase (CMP-forming); found in 1 microbe, among them Saccharomyces cerevisiae; source PathBank
CDP-DG(16:1(9Z)/22:1(11Z)) => Cytidine monophosphate; enzyme: Cardiolipin synthase (CMP-forming); found in 1 microbe, among them Saccharomyces cerevisiae; source PathBank
CDP-DG(16:1(9Z)/22:1(9Z)) => Cytidine monophosphate; enzyme: Cardiolipin synthase (CMP-forming); found in 1 microbe, among them Saccharomyces cerevisiae; source PathBank
CDP-DG(16:1(9Z)/24:0) => Cytidine monophosphate; enzyme: Cardiolipin synthase (CMP-forming); found in 1 microbe, among them Saccharomyces cerevisiae; source PathBank
CDP-DG(16:1(9Z)/24:1(11Z)) => Cytidine monophosphate; enzyme: Cardiolipin synthase (CMP-forming); found in 1 microbe, among them Saccharomyces cerevisiae; source PathBank
CDP-DG(16:1(9Z)/24:1(9Z)) => Cytidine monophosphate; enzyme: Cardiolipin synthase (CMP-forming); found in 1 microbe, among them Saccharomyces cerevisiae; source PathBank
CDP-DG(16:1(9Z)/26:0) => Cytidine monophosphate; enzyme: Cardiolipin synthase (CMP-forming); found in 1 microbe, among them Saccharomyces cerevisiae; source PathBank
CDP-DG(16:1(9Z)/26:1(11Z)) => Cytidine monophosphate; enzyme: Cardiolipin synthase (CMP-forming); found in 1 microbe, among them Saccharomyces cerevisiae; source PathBank
CDP-DG(16:1(9Z)/26:1(9Z)) => Cytidine monophosphate; enzyme: Cardiolipin synthase (CMP-forming); found in 1 microbe, among them Saccharomyces cerevisiae; source PathBank
CDP-DG(16:1(9Z)/28:0) => Cytidine monophosphate; enzyme: Cardiolipin synthase (CMP-forming); found in 1 microbe, among them Saccharomyces cerevisiae; source PathBank
CDP-DG(16:1(9Z)/28:1(11Z)) => Cytidine monophosphate; enzyme: Cardiolipin synthase (CMP-forming); found in 1 microbe, among them Saccharomyces cerevisiae; source PathBank
CDP-DG(16:1(9Z)/28:1(9Z)) => Cytidine monophosphate; enzyme: Cardiolipin synthase (CMP-forming); found in 1 microbe, among them Saccharomyces cerevisiae; source PathBank
CDP-DG(16:1(9Z)/30:0) => Cytidine monophosphate; enzyme: Cardiolipin synthase (CMP-forming); found in 1 microbe, among them Saccharomyces cerevisiae; source PathBank
CDP-DG(18:0/18:0) => Cytidine monophosphate; enzyme: Cardiolipin synthase (CMP-forming); found in 1 microbe, among them Saccharomyces cerevisiae; source PathBank
CDP-DG(18:0/20:0) => Cytidine monophosphate; enzyme: Cardiolipin synthase (CMP-forming); found in 1 microbe, among them Saccharomyces cerevisiae; source PathBank
CDP-DG(18:0/20:1(11Z)) => Cytidine monophosphate; enzyme: Cardiolipin synthase (CMP-forming); found in 1 microbe, among them Saccharomyces cerevisiae; source PathBank
CDP-DG(18:0/20:1(13Z)) => Cytidine monophosphate; enzyme: Cardiolipin synthase (CMP-forming); found in 1 microbe, among them Saccharomyces cerevisiae; source PathBank
CDP-DG(18:0/22:0) => Cytidine monophosphate; enzyme: Cardiolipin synthase (CMP-forming); found in 1 microbe, among them Saccharomyces cerevisiae; source PathBank
CDP-DG(18:0/22:1(11Z)) => Cytidine monophosphate; enzyme: Cardiolipin synthase (CMP-forming); found in 1 microbe, among them Saccharomyces cerevisiae; source PathBank
CDP-DG(18:0/22:1(9Z)) => Cytidine monophosphate; enzyme: Cardiolipin synthase (CMP-forming); found in 1 microbe, among them Saccharomyces cerevisiae; source PathBank
CDP-DG(18:0/24:0) => Cytidine monophosphate; enzyme: Cardiolipin synthase (CMP-forming); found in 1 microbe, among them Saccharomyces cerevisiae; source PathBank
CDP-DG(18:0/24:1(11Z)) => Cytidine monophosphate; enzyme: Cardiolipin synthase (CMP-forming); found in 1 microbe, among them Saccharomyces cerevisiae; source PathBank
CDP-DG(18:0/24:1(9Z)) => Cytidine monophosphate; enzyme: Cardiolipin synthase (CMP-forming); found in 1 microbe; source PathBank
L-Glutamic acid => Hydrogen Ion; enzyme: Probable bifunctional folylpolyglutamate synthase/dihydropteroate synthase; found in 24 microbes, among them Haloferax volcanii, Halobacterium salinarum, Mycobacterium tuberculosis, Escherichia coli, Lactobacillus casei, Haemophilus influenzae, Buchnera aphidicola, Bacillus subtilis, Saccharomyces cerevisiae, Neurospora crassa, Schizosaccharomyces pombe, Candida albicans; source RHEA
(R)-Methylmalonyl-CoA => Water; enzyme: Mycocerosic acid synthase; found in 1 microbe, among them Mycobacterium bovis; source RHEA
L-Proline => diphosphate; enzyme: Nonribosomal peptide synthase aneB; found in 1 microbe, among them Aspergillus aculeatus; source RHEA
S-Adenosylmethionine => S-Adenosylhomocysteine; enzyme: Cyclopropane mycolic acid synthase MmaA2; found in 15 microbes, among them Mycobacterium tuberculosis, Mycobacterium bovis, Escherichia coli, Citrobacter freundii, Mycobacterium leprae; source RHEA
Hydrogen Ion => Carbon dioxide; enzyme: 3-oxoacyl-[acyl-carrier-protein] synthase 3; found in 410 microbes, among them Listeria welshimeri, Burkholderia cenocepacia, Mycobacterium ulcerans, Clostridium novyi, Mycobacterium avium, Campylobacter fetus, Escherichia coli, Paracoccus denitrificans, Chlorobium phaeobacteroides, Yersinia enterocolitica, Azoarcus sp. BH72, Mycobacterium bovis, Neisseria meningitidis, Psychromonas ingrahamii, Acidovorax citrulli, Marinobacter nauticus, bacilliformis, Burkholderia mallei, Desulfovibrio vulgaris, Polaromonas naphthalenivorans, Campylobacter jejuni, Acidovorax sp. JS42, Verminephrobacter eiseniae, Prochlorococcus marinus, Streptococcus pyogenes, Lactococcus lactis, Streptococcus salivarius, Actinobacillus pleuropneumoniae, Burkholderia pseudomallei, Rhodobacter sphaeroides, Herminiimonas arsenicoxydans, Burkholderia vietnamiensis, Chlorobium phaeovibrioides, Polynucleobacter necessarius, Yersinia pestis, Streptococcus suis, Enterobacter sp. 638, Caldicellulosiruptor saccharolyticus, Bradyrhizobium sp. ORS278, Candidatus Vesicomyosocius okutanii, Bradyrhizobium sp. BTAi1, Dichelobacter nodosus, Acidiphilium cryptum, Synechococcus sp. WH 7803, Synechococcus sp. RCC307, Clostridium botulinum, Staphylococcus aureus, Clostridium kluyveri, Mycobacterium tuberculosis, Haemophilus influenzae, Roseiflexus sp. RS-1, Sphingomonas wittichii, Limosilactobacillus reuteri, Brucella ovis, Bacteroides vulgatus, Parabacteroides distasonis, beijerinckii, Sulfurovum sp. NBC37-1, Janthinobacterium sp. Marseille, Klebsiella pneumoniae, Sinorhizobium medicae, Actinobacillus succinogenes, Ochrobactrum anthropi, pseudotuberculosis, Campylobacter curvus, Campylobacter hominis, Cronobacter sakazakii, Roseiflexus castenholzii, Campylobacter concisus, Citrobacter koseri, Streptococcus gordonii, Arcobacter butzleri, Rickettsia canadensis, Rickettsia massiliae, Bacillus pumilus, Serratia proteamaculans, Rickettsia akari, Rickettsia rickettsii, Rickettsia bellii, Dinoroseobacter shibae, Lactobacillus helveticus, Delftia acidovorans, Bordetella petrii, Bartonella tribocorum, burnetii, Brucella canis, Salmonella enterica, Acholeplasma laidlawii, Acaryochloris marina, Brucella suis, Microcystis aeruginosa, Haemophilus somnus, Streptococcus pneumoniae, Mycobacterium abscessus, Natranaerobius thermophilus, Kocuria rhizophila, Mycobacterium marinum, Burkholderia phymatum, Porphyromonas gingivalis, Brucella abortus, Ralstonia pickettii, Helicobacter pylori, Wolbachia endosymbiont of Culex quinquefasciatus, Cupriavidus taiwanensis, Neisseria gonorrhoeae, Streptococcus equi, Rhodospirillum centenum, Coxiella burnetii, Candidatus Azobacteroides pseudotrichonymphae, Pseudomonas aeruginosa, Desulfitobacterium hafniense, Thioalkalivibrio sp. HL-EbGR7, Streptococcus uberis, Agrobacterium tumefaciens, Agrobacterium vitis, Acidovorax ebreus, Persephonella marina, Brucella melitensis, Deinococcus deserti, Laribacter hongkongensis, Variovorax paradoxus, Bacillus subtilis, Streptomyces coelicolor, Aquifex aeolicus; source RHEA
Hydrogen Ion => Carbon dioxide; enzyme: 3-oxoacyl-[acyl-carrier-protein] synthase 3 protein 2; found in 3 microbes, among them Bacillus subtilis, Escherichia coli; source RHEA
L-Glutamic acid => alpha-Ketoglutarate; enzyme: Ferredoxin-dependent glutamate synthase 1; found in 2 microbes, among them Synechocystis sp. PCC 6803; source RHEA
UDP-Glucuronic acid => Uridine 5'-diphosphate; enzyme: Hyaluronan synthase; found in 7 microbes, among them Streptococcus pyogenes; source RHEA
Glycerol 3-phosphate => CMP; enzyme: CDP-diacylglycerol--glycerol-3-phosphate 3-phosphatidyltransferase; found in 53 microbes, among them Escherichia coli, Yersinia enterocolitica, Yersinia pestis, Treponema pallidum, Aquifex aeolicus, Haemophilus influenzae, Pseudomonas fluorescens, Bacillus subtilis, Mycoplasma genitalium, Staphylococcus aureus, Mycoplasma pneumoniae, Mycobacterium tuberculosis, Shigella flexneri, Rickettsia bellii, Sodalis glossinidius, Shigella boydii, Shigella dysenteriae, Rhodobacter sphaeroides, Shigella sonnei, Candidatus Blochmannia pennsylvanicus, Rickettsia felis, Salmonella enterica, Staphylococcus epidermidis, pseudotuberculosis, Rickettsia typhi, Pectobacterium atrosepticum, Photorhabdus luminescens, Candidatus Blochmannia floridanus, Wigglesworthia glossinidia, Rickettsia conorii, Rickettsia prowazekii, Saccharomyces cerevisiae, Saccharomyces pastorianus, Schizosaccharomyces pombe; source RHEA
L-Aspartic acid => Hydrogen Ion; enzyme: Cyanophycin synthetase; found in 5 microbes, among them Anabaena variabilis, Geminocystis herdmanii PCC 6308, Nostoc sp. PCC 7120, Synechocystis sp. PCC 6803, Cyanothece sp. ATCC 51142; source RHEA
Choline => CMP; enzyme: Phosphatidylcholine synthase; found in 10 microbes, among them Agrobacterium tumefaciens, Brucella melitensis, Borreliella burgdorferi, Rhizobium leguminosarum, Legionella pneumophila, Bradyrhizobium japonicum, Mesorhizobium japonicum, Pseudomonas aeruginosa, Sinorhizobium meliloti; source RHEA
Glycine => Hydrogen cyanide; enzyme: Hydrogen cyanide synthase subunit HcnC; found in 6 microbes, among them Pseudomonas aeruginosa, Pseudomonas protegens; source RHEA
D-Fructofuranose => Sucrose; enzyme: Sucrose synthase; found in 5 microbes, among them Acidithiobacillus caldus, Denitrovibrio acetiphilus, Melioribacter roseus, Nitrosomonas europaea, Thermosynechococcus elongatus; source RHEA
Tetra-mu3-sulfido-tetrairon(2+) => 5'-Deoxyadenosine; enzyme: Lipoyl synthase; found in 579 microbes, among them Pyrobaculum calidifontis, Pyrobaculum arsenaticum, Halobacterium salinarum, Halorubrum lacusprofundi, Methanocella arvoryzae, Natronomonas pharaonis, Sulfolobus acidocaldarius, Picrophilus torridus, Pyrobaculum aerophilum, Sulfolobus solfataricus, Aeropyrum pernix, Aeromonas hydrophila, Shewanella sp. ANA-3, Magnetococcus marinus, Acidothermus cellulolyticus, Gramella forsetii, Mycobacterium ulcerans, Francisella tularensis, Mycobacterium avium, Mycobacterium smegmatis, Bacillus thuringiensis, Escherichia coli, Pelobacter carbinolicus, Candidatus Ruthia magnifica, Paracoccus denitrificans, Chlorobium phaeobacteroides, Yersinia enterocolitica, Azoarcus sp. BH72, Mycobacterium bovis, Shewanella sp. W3-18-1, Shewanella amazonensis, Nocardioides sp. JS614, Psychromonas ingrahamii, Acidovorax citrulli, Marinobacter nauticus, Mycobacterium sp. KMS, bacilliformis, Burkholderia mallei, Desulfovibrio vulgaris, Polaromonas naphthalenivorans, Acidovorax sp. JS42, Verminephrobacter eiseniae, Halorhodospira halophila, Shewanella baltica, Actinobacillus pleuropneumoniae, Burkholderia pseudomallei, Rhodobacter sphaeroides, Mycobacterium sp. JLS, Shewanella loihica, Saccharopolyspora erythraea, Herminiimonas arsenicoxydans, thermodenitrificans, Desulfotomaculum reducens, Corynebacterium glutamicum, Chlorobium phaeovibrioides, Aeromonas salmonicida, Mycobacterium gilvum, Yersinia pestis, Stutzerimonas stutzeri, Enterobacter sp. 638, Caldicellulosiruptor saccharolyticus, mendocina, Shewanella putrefaciens, Bradyrhizobium sp. ORS278, Orientia tsutsugamushi, Clavibacter michiganensis, Candidatus Vesicomyosocius okutanii, Bradyrhizobium sp. BTAi1, Dichelobacter nodosus, Vibrio cholerae, Flavobacterium johnsoniae, Acidiphilium cryptum, Geobacter uraniireducens, Synechococcus sp. RCC307, Legionella pneumophila, Staphylococcus aureus, Mycobacterium tuberculosis, Haemophilus influenzae, Roseiflexus sp. RS-1, Sphingomonas wittichii, Brucella ovis, Pseudomonas putida, Psychrobacter sp. PRwf-1, Flavobacterium psychrophilum, Bacteroides vulgatus, Parabacteroides distasonis, Janthinobacterium sp. Marseille, Klebsiella pneumoniae, Alkaliphilus metalliredigens, Sinorhizobium medicae, Pseudomonas aeruginosa, Actinobacillus succinogenes, Kineococcus radiotolerans, Ochrobactrum anthropi, pseudotuberculosis, Bacillus cytotoxicus, Anaeromyxobacter sp. Fw109-5, Parvibaculum lavamentivorans, Xanthobacter autotrophicus, Cronobacter sakazakii, Vibrio campbellii, amyloliquefaciens, Citrobacter koseri, Rickettsia canadensis, Rickettsia massiliae, Bacillus pumilus, Shewanella sediminis, Prochlorococcus marinus, Serratia proteamaculans, Rickettsia akari, Rickettsia rickettsii, Rickettsia bellii, Shewanella pealeana, Azorhizobium caulinodans, Candidatus Sulcia muelleri, Delftia acidovorans, Sorangium cellulosum, Bartonella tribocorum, burnetii, Neisseria meningitidis, Brucella canis, Salmonella enterica, Bacillus weihenstephanensis, Methylobacterium extorquens, Chloroflexus aurantiacus, Chlamydia trachomatis, Brucella suis, Xanthomonas campestris, Leptospira biflexa, Shewanella halifaxensis, Francisella philomiragia, Xylella fastidiosa, Haemophilus somnus, Shewanella woodyi, Methylobacterium radiotolerans, Corynebacterium urealyticum, Streptomyces griseus, Leptothrix cholodnii, Methylobacterium populi, Cupriavidus taiwanensis, Stenotrophomonas maltophilia, Kocuria rhizophila, Mycobacterium marinum, Beijerinckia indica; source RHEA
Acetyl-CoA => CoA; enzyme: Medium-chain fatty acid ethyl ester synthase/esterase 2; found in 4 microbes, among them Saccharomyces cerevisiae; source RHEA
Uridine diphosphate glucose => Uridine 5'-diphosphate; enzyme: Processive diacylglycerol beta-glucosyltransferase; found in 43 microbes, among them Bacillus thuringiensis, Staphylococcus aureus, Bacillus cytotoxicus, Bacillus pumilus, Bacillus weihenstephanensis, Bacillus cereus, Staphylococcus carnosus, Bacillus anthracis, Bacillus subtilis, Synechocystis sp. PCC 6803, Mycoplasma pneumoniae, Anabaena variabilis, Staphylococcus saprophyticus, Staphylococcus haemolyticus, Staphylococcus epidermidis, Bacillus licheniformis, Nostoc sp. PCC 7120, Mycoplasma genitalium; source RHEA
ADP-alpha-D-glucose => Hydrogen Ion; enzyme: Probable glycogen synthase; found in 334 microbes, among them Methanocaldococcus jannaschii, Aeromonas hydrophila, Clostridium novyi, Francisella tularensis, Escherichia coli, Paracoccus denitrificans, Chlorobium phaeobacteroides, Yersinia enterocolitica, Acidovorax citrulli, Marinobacter nauticus, Desulfovibrio vulgaris, Polaromonas naphthalenivorans, Halorhodospira halophila, Prochlorococcus marinus, Streptococcus salivarius, Actinobacillus pleuropneumoniae, thermodenitrificans, Desulfotomaculum reducens, Chlorobium phaeovibrioides, Aeromonas salmonicida, Yersinia pestis, Enterobacter sp. 638, Rhodobacter sphaeroides, Caldicellulosiruptor saccharolyticus, Vibrio cholerae, Flavobacterium johnsoniae, Acidiphilium cryptum, Geobacter uraniireducens, Synechococcus sp. WH 7803, Synechococcus sp. RCC307, Thermotoga petrophila, Clostridium kluyveri, Haemophilus influenzae, Thermosipho melanesiensis, beijerinckii, Klebsiella pneumoniae, Alkaliphilus metalliredigens, Pseudomonas aeruginosa, Actinobacillus succinogenes, Marinomonas sp. MWYL1, pseudotuberculosis, Bacillus cytotoxicus, Anaeromyxobacter sp. Fw109-5, Fervidobacterium nodosum, Cronobacter sakazakii, Citrobacter koseri, Streptococcus gordonii, Thermotoga lettingae, Serratia proteamaculans, Petrotoga mobilis, Bordetella petrii, Lachnoclostridium phytofermentans, Salmonella enterica, Acholeplasma laidlawii, Chlamydia trachomatis, Finegoldia magna, Leptospira biflexa, Heliobacterium modesticaldum, Francisella philomiragia, Candidatus Desulforudis audaxviator, Streptococcus pneumoniae, Thermotoga sp. RQ2, Leptothrix cholodnii, Exiguobacterium sibiricum, Opitutus terrae, Natranaerobius thermophilus, Nostoc punctiforme, Elusimicrobium minutum, Xanthomonas oryzae, Clostridium botulinum, Shigella boydii, Sulfurihydrogenibium sp. YO3AOP1, tasmaniensis, Chlorobium limicola, Cellvibrio japonicus, Rhizobium etli, Rhodopseudomonas palustris, Chlorobaculum parvum, Lactobacillus casei, Prosthecochloris aestuarii, Pelodictyon phaeoclathratiforme, Hydrogenobaculum sp. Y04AAS1, Anaeromyxobacter sp. K, Vibrio fischeri, Thermodesulfovibrio yellowstonii, Rhizobium leguminosarum, Aliivibrio salmonicida, Rhodospirillum centenum, Anoxybacillus flavithermus, Bacillus cereus, Thermosipho africanus, Escherichia fergusonii, Vibrio splendidus, Methylocella silvestris, Haemophilus parasuis, Desulfatibacillum aliphaticivorans, Desulfitobacterium hafniense, Thioalkalivibrio sp. HL-EbGR7, Anaeromyxobacter dehalogenans, Streptococcus uberis, Agrobacterium tumefaciens, Geobacter sp. FRC-32, Caldicellulosiruptor bescii, Streptococcus equi, Deinococcus deserti, Exiguobacterium sp. AT1b, Eubacterium eligens ATCC 27750, Edwardsiella ictaluri, Kosmotoga olearia, Variovorax paradoxus, Pectobacterium carotovorum, Geobacillus stearothermophilus, Aquifex aeolicus; source RHEA
Uridine diphosphate glucose => Uridine 5'-diphosphate; enzyme: Glycogen synthase; found in 5 microbes, among them Mycobacterium tuberculosis, Neurospora crassa, Saccharomyces cerevisiae; source RHEA
Uridine diphosphate glucose => Uridine 5'-diphosphate; enzyme: Glycogen [starch] synthase isoform 1; found in 1 microbe, among them Saccharomyces cerevisiae; source RHEA
L-Tyrosine => diphosphate; enzyme: Bifunctional glutamine synthetase adenylyltransferase/adenylyl-removing enzyme; found in 136 microbes, among them Mycobacterium ulcerans, Mycobacterium avium, Mycobacterium smegmatis, Yersinia enterocolitica, Shewanella amazonensis, Psychromonas ingrahamii, Shewanella loihica, Yersinia pestis, Bradyrhizobium sp. ORS278, Bradyrhizobium sp. BTAi1, Klebsiella pneumoniae, pseudotuberculosis, Xanthobacter autotrophicus, Escherichia coli, Citrobacter koseri, Shewanella sediminis, Serratia proteamaculans, Salmonella enterica, Xanthomonas campestris, Shewanella woodyi, Stenotrophomonas maltophilia, Mycobacterium marinum, Shigella boydii, Bifidobacterium longum, Rhodopseudomonas palustris, Proteus mirabilis, Alteromonas mediterranea, Escherichia fergusonii, Thioalkalivibrio sp. HL-EbGR7, Haemophilus influenzae, Mycobacterium bovis, Mycobacterium tuberculosis, Shewanella frigidimarina, Nitrosomonas eutropha, Xanthomonas oryzae, Hahella chejuensis, Shigella dysenteriae, Nitrosococcus oceani, Shigella sonnei, Aromatoleum aromaticum, Idiomarina loihiensis, Nocardia farcinica, Methylococcus capsulatus, Burkholderia mallei, Burkholderia pseudomallei, succiniciproducens, Propionibacterium acnes, Leifsonia xyli, Pectobacterium atrosepticum, Acinetobacter sp. ADP1, Bartonella quintana, Bartonella henselae, Photobacterium profundum, Corynebacterium diphtheriae, Corynebacterium glutamicum, Vibrio vulnificus, Photorhabdus luminescens, Chromobacterium violaceum, Shigella flexneri, Haemophilus ducreyi, Bordetella pertussis, Bordetella parapertussis, Bordetella bronchiseptica, Streptomyces avermitilis, Nitrosomonas europaea, Vibrio parahaemolyticus, Pseudomonas syringae, Pseudomonas putida, Bradyrhizobium japonicum, Streptomyces coelicolor, Shewanella oneidensis, Corynebacterium efficiens, Brucella suis, Xanthomonas citri, Agrobacterium tumefaciens, Ralstonia solanacearum, Brucella melitensis, Sinorhizobium meliloti, Mesorhizobium japonicum, Caulobacter crescentus, Mycobacterium leprae, Pasteurella multocida, Mannheimia haemolytica, Pseudomonas aeruginosa, Neisseria meningitidis, Vibrio cholerae; source RHEA
Uridine diphosphate glucose => Uridine 5'-diphosphate; enzyme: Cell wall alpha-1,3-glucan synthase mok11; found in 5 microbes, among them Schizosaccharomyces pombe; source RHEA
Uridine diphosphate glucose => Uridine 5'-diphosphate; enzyme: Cellulose synthase catalytic subunit [UDP-forming]; found in 14 microbes, among them Komagataeibacter sucrofermentans, Komagataeibacter xylinus, Escherichia coli, Pseudomonas fluorescens, Xanthomonas citri, Salmonella enterica; source RHEA
Uridine diphosphate-N-acetylglucosamine => Uridine 5'-diphosphate; enzyme: Hyaluronan synthase; found in 7 microbes, among them Streptococcus pyogenes; source RHEA
UDP-N-acetyl-alpha-D-galactosamine => Uridine 5'-diphosphate; enzyme: Chondroitin synthase; found in 2 microbes, among them Escherichia coli, Pasteurella multocida; source RHEA
Guanosine diphosphate mannose => Guanosine diphosphate; enzyme: Bifunctional apolipoprotein N-acyltransferase/polyprenol monophosphomannose synthase; found in 6 microbes, among them Mycobacterium bovis, Mycobacterium smegmatis, Mycobacterium tuberculosis, Schizosaccharomyces pombe, Saccharomyces cerevisiae, Ustilago maydis; source RHEA
Uridine diphosphate glucose => Uridine 5'-diphosphate; enzyme: 1,3-beta-glucan synthase component FKS1; found in 9 microbes, among them Aspergillus niger, Schizosaccharomyces pombe, Cryptococcus neoformans, Saccharomyces cerevisiae; source RHEA
di-mu-Sulfido-diiron(1+) => 5'-Deoxyadenosine; enzyme: Biotin synthase; found in 592 microbes, among them Cenarchaeum symbiosum, Methanococcus maripaludis, Methanococcus vannielii, Methanococcus aeolicus, Nitrosopumilus maritimus, Natronomonas pharaonis, Methanocaldococcus jannaschii, Arthrobacter sp. FB24, Burkholderia cenocepacia, Aeromonas hydrophila, Shewanella sp. ANA-3, Magnetococcus marinus, Syntrophobacter fumaroxidans, Acidothermus cellulolyticus, Gramella forsetii, Mycobacterium ulcerans, Clostridium novyi, Francisella tularensis, Mycobacterium avium, Mycobacterium smegmatis, Bacillus thuringiensis, Campylobacter fetus, Escherichia coli, Pelobacter carbinolicus, Candidatus Ruthia magnifica, Paracoccus denitrificans, Chlorobium phaeobacteroides, Neisseria meningitidis, Yersinia enterocolitica, Azoarcus sp. BH72, Mycobacterium bovis, Arthrobacter aurescens, Shewanella sp. W3-18-1, Shewanella amazonensis, Nocardioides sp. JS614, Psychromonas ingrahamii, Mycobacterium vanbaalenii, Acidovorax citrulli, Marinobacter nauticus, Mycobacterium sp. KMS, Burkholderia mallei, Desulfovibrio vulgaris, Polaromonas naphthalenivorans, Campylobacter jejuni, Acidovorax sp. JS42, Halorhodospira halophila, Prochlorococcus marinus, Methylibium petroleiphilum, Shewanella baltica, Clostridium thermocellum, Acinetobacter baumannii, Actinobacillus pleuropneumoniae, Burkholderia pseudomallei, Rhodobacter sphaeroides, Mycobacterium sp. JLS, Shewanella loihica, Saccharopolyspora erythraea, Herminiimonas arsenicoxydans, thermodenitrificans, Desulfotomaculum reducens, Burkholderia vietnamiensis, Corynebacterium glutamicum, Chlorobium phaeovibrioides, Aeromonas salmonicida, Polynucleobacter necessarius, Mycobacterium gilvum, Yersinia pestis, Stutzerimonas stutzeri, Enterobacter sp. 638, Salinispora tropica, Caldicellulosiruptor saccharolyticus, mendocina, Shewanella putrefaciens, Bradyrhizobium sp. ORS278, Candidatus Vesicomyosocius okutanii, Pelotomaculum thermopropionicum, Bradyrhizobium sp. BTAi1, Vibrio cholerae, Flavobacterium johnsoniae, Acidiphilium cryptum, Geobacter uraniireducens, Synechococcus sp. WH 7803, Synechococcus sp. RCC307, Clostridium botulinum, Legionella pneumophila, Thermotoga petrophila, Staphylococcus aureus, Mycobacterium tuberculosis, Haemophilus influenzae, Sphingomonas wittichii, Brucella ovis, Pseudomonas putida, Psychrobacter sp. PRwf-1, Flavobacterium psychrophilum, Parabacteroides distasonis, beijerinckii, Nitratiruptor sp. SB155-2, Sulfurovum sp. NBC37-1, Janthinobacterium sp. Marseille, Klebsiella pneumoniae, Alkaliphilus metalliredigens, Pseudomonas aeruginosa, Actinobacillus succinogenes, Marinomonas sp. MWYL1, Ochrobactrum anthropi, pseudotuberculosis, Bacillus cytotoxicus, Campylobacter curvus, Anaeromyxobacter sp. Fw109-5, Parvibaculum lavamentivorans, Campylobacter hominis, Xanthobacter autotrophicus, Cronobacter sakazakii, Vibrio campbellii, amyloliquefaciens, Campylobacter concisus, Citrobacter koseri, Arcobacter butzleri, Bacillus pumilus, Shewanella sediminis, Serratia proteamaculans, Shewanella pealeana, Azorhizobium caulinodans, Frankia sp. EAN1pec, Salinispora arenicola, Desulfococcus oleovorans, Burkholderia multivorans, Delftia acidovorans, Agrobacterium tumefaciens, Sorangium cellulosum, Gluconacetobacter diazotrophicus, Bordetella petrii, burnetii, Brucella canis, Salmonella enterica, Bacillus weihenstephanensis, Methylobacterium extorquens, Renibacterium salmoninarum, Brucella suis; source RHEA
Malonyl-CoA => Water; enzyme: Fatty acid synthase beta subunit pkiC; found in 26 microbes, among them Aspergillus nidulans, Dothistroma septosporum, Candida parapsilosis, Fusarium graminearum, Saccharomyces cerevisiae, Penicillium griseofulvum, Yarrowia lipolytica, Candida albicans, Schizosaccharomyces pombe, Aspergillus oryzae, Lachancea kluyveri, Aspergillus parasiticus; source RHEA
UDP-Glucuronic acid => Uridine 5'-diphosphate; enzyme: Hyaluronan synthase; found in 3 microbes; source RHEA
NADP(+) => Uridine 5'-monophosphate; enzyme: Probable tRNA-dihydrouridine synthase; found in 49 microbes, among them Helicobacter pylori, Bacillus subtilis, Serratia marcescens, Proteus vulgaris, Klebsiella pneumoniae, Pectobacterium carotovorum, Aquifex aeolicus, Treponema pallidum, Salmonella enterica, Escherichia coli, Rhizobium leguminosarum, Haemophilus influenzae, Azospirillum brasilense, Staphylococcus aureus, Mycobacterium tuberculosis, Rhodobacter capsulatus, Rickettsia bellii, Rickettsia felis, Mycobacterium leprae, Synechocystis sp. PCC 6803, Staphylococcus epidermidis, Rickettsia typhi, Haemophilus ducreyi, Shigella flexneri, Vibrio parahaemolyticus, Pseudomonas syringae, Pseudomonas putida, Vibrio vulnificus, Shewanella oneidensis, Xanthomonas campestris, Xanthomonas citri, Yersinia pestis, Rickettsia conorii, Pasteurella multocida, Pseudomonas aeruginosa, Vibrio cholerae, Rickettsia prowazekii; source RHEA
L-Arginine => Hydrogen Ion; enzyme: Cyanophycin synthetase; found in 5 microbes, among them Anabaena variabilis, Geminocystis herdmanii PCC 6308, Nostoc sp. PCC 7120, Synechocystis sp. PCC 6803, Cyanothece sp. ATCC 51142; source RHEA
Tetra-mu3-sulfido-tetrairon(2+) => Tetra-mu3-sulfido-tetrairon(1+); enzyme: Phycoerythrobilin synthase; found in 1 microbe; source RHEA
Hydrogen sulfide => Phosphate; enzyme: O-phospho-L-seryl-tRNA:Cys-tRNA synthase; found in 26 microbes, among them Methanosaeta thermophila, labreanum, marisnigri, Methanococcus maripaludis, Methanococcus vannielii, Methanococcus aeolicus, Methanoregula boonei, Methanothermobacter thermautotrophicus, Archaeoglobus fulgidus, Methanocella arvoryzae, Methanococcoides burtonii, Methanospirillum hungatei, Methanosarcina barkeri, Methanocaldococcus jannaschii, Methanosarcina mazei, Methanosarcina acetivorans, Methanopyrus kandleri; source RHEA
Hydrogen sulfide => Phosphate; enzyme: O-phospho-L-seryl-tRNA:Cys-tRNA synthase; found in 1 microbe, among them Methanocaldococcus jannaschii; source RHEA
di-mu-Sulfido-diiron(1+) => di-mu-Sulfido-diiron(2+); enzyme: Biflaviolin synthase CYP158A2; found in 2 microbes, among them Streptomyces coelicolor; source RHEA
1-Deoxy-D-xylulose 5-phosphate => 2-[(2R,5Z)-2-Carboxy-4-methylthiazol-5(2H)-ylidene]ethyl phosphate; enzyme: Thiazole synthase; found in 390 microbes, among them Shewanella sp. ANA-3, Magnetococcus marinus, Syntrophobacter fumaroxidans, Mycobacterium ulcerans, Mycobacterium avium, Mycobacterium smegmatis, Bacillus thuringiensis, Paracoccus denitrificans, Chlorobium phaeobacteroides, Yersinia enterocolitica, Azoarcus sp. BH72, Mycobacterium bovis, Neisseria meningitidis, Shewanella sp. W3-18-1, Shewanella amazonensis, Acidovorax citrulli, bacilliformis, Campylobacter jejuni, Prochlorococcus marinus, Shewanella baltica, Clostridium thermocellum, Acinetobacter baumannii, Shewanella loihica, thermodenitrificans, Desulfotomaculum reducens, Corynebacterium glutamicum, Chlorobium phaeovibrioides, Aeromonas salmonicida, Stutzerimonas stutzeri, Enterobacter sp. 638, mendocina, Shewanella putrefaciens, Bradyrhizobium sp. ORS278, Candidatus Vesicomyosocius okutanii, Pelotomaculum thermopropionicum, Bradyrhizobium sp. BTAi1, Vibrio cholerae, Geobacter uraniireducens, Synechococcus sp. WH 7803, Legionella pneumophila, Clostridium kluyveri, Mycobacterium tuberculosis, Brucella ovis, Pseudomonas putida, Flavobacterium psychrophilum, Bacteroides vulgatus, beijerinckii, Nitratiruptor sp. SB155-2, Klebsiella pneumoniae, Alkaliphilus metalliredigens, Pseudomonas aeruginosa, Marinomonas sp. MWYL1, Ochrobactrum anthropi, pseudotuberculosis, Bacillus cytotoxicus, Anaeromyxobacter sp. Fw109-5, Cronobacter sakazakii, Vibrio campbellii, amyloliquefaciens, Escherichia coli, Citrobacter koseri, Arcobacter butzleri, Bacillus pumilus, Shewanella sediminis, Serratia proteamaculans, Shewanella pealeana, Azorhizobium caulinodans, Frankia sp. EAN1pec, Salinispora arenicola, Sorangium cellulosum, Gluconacetobacter diazotrophicus, Bartonella tribocorum, burnetii, Brucella canis, Salmonella enterica, Bacillus weihenstephanensis, Acaryochloris marina, Brucella suis, Xanthomonas campestris, Caulobacter sp. K31, Heliobacterium modesticaldum, Shewanella halifaxensis, Methylobacterium sp. 4-46, Shewanella woodyi, Corynebacterium urealyticum, Streptomyces griseus, Exiguobacterium sibiricum, Cupriavidus taiwanensis, Stenotrophomonas maltophilia, Mycobacterium marinum, Porphyromonas gingivalis, Brucella abortus, Xanthomonas oryzae, Shigella boydii, Ralstonia pickettii, Sulfurihydrogenibium sp. YO3AOP1, tasmaniensis, Chlorobium limicola, Cellvibrio japonicus, Rhodopseudomonas palustris, Chlorobaculum parvum, Chloroherpeton thalassium, Proteus mirabilis, Phenylobacterium zucineum, Alteromonas mediterranea, Pelodictyon phaeoclathratiforme, Anaeromyxobacter sp. K, Geobacter bemidjiensis, Acidithiobacillus ferrooxidans, Vibrio fischeri, Thermodesulfovibrio yellowstonii, Aliivibrio salmonicida, Coxiella burnetii, Anoxybacillus flavithermus, Bacillus cereus, Escherichia fergusonii, Vibrio splendidus, Shewanella piezotolerans, Thioalkalivibrio sp. HL-EbGR7, Caulobacter crescentus, Methylobacterium nodulans, Anaeromyxobacter dehalogenans, Mycobacterium leprae, Staphylococcus carnosus, Macrococcus caseolyticus, Agrobacterium tumefaciens, Agrobacterium vitis; source RHEA
Cyclic pyranopterin monophosphate => Molybdopterin; enzyme: Molybdopterin synthase catalytic subunit; found in 52 microbes, among them Thermoplasma volcanium, Pyrococcus abyssi, Bacillus subtilis, Aquifex aeolicus, Escherichia coli, Haemophilus influenzae, Helicobacter pylori, Brucella melitensis, Brucella suis, Salmonella enterica, Staphylococcus aureus, Mycobacterium tuberculosis, Rhodobacter sphaeroides, Synechococcus elongatus, Staphylococcus epidermidis, Haemophilus ducreyi, Ralstonia solanacearum, Nostoc sp. PCC 7120, Yersinia pestis, Sinorhizobium meliloti, Mesorhizobium japonicum, Caulobacter crescentus, Pasteurella multocida, Pseudomonas aeruginosa, Bacillus halodurans, Vibrio cholerae, Staphylococcus carnosus, Aspergillus clavatus, Aspergillus fischeri, Aspergillus niger, Histoplasma capsulatum, Sclerotinia sclerotiorum, Aspergillus fumigatus, Pyrenophora tritici-repentis, Parastagonospora nodorum, Coccidioides immitis, Pyricularia oryzae, Aspergillus oryzae, Neurospora crassa, Aspergillus nidulans; source RHEA
4'-demethylrebeccamycin => D-Glucose; enzyme: 4'-demethylrebeccamycin synthase; found in 1 microbe; source RHEA
KDO(2)-lipid IV(A) with laurate => (KDO)2-lipid A; enzyme: Lipid A biosynthesis myristoyltransferase 2; found in 4 microbes, among them Shigella flexneri, Escherichia coli, Haemophilus influenzae; source RHEA
alpha-Kdo-(2->4)-alpha-Kdo-(2->6)-lipid IVA => KDO(2)-lipid IV(A) with laurate; enzyme: Lipid A biosynthesis lauroyltransferase; found in 3 microbes, among them Escherichia coli, Haemophilus influenzae; source RHEA
Spermidine => 1,3-Diaminopropane; enzyme: Probable deoxyhypusine synthase; found in 45 microbes, among them Pyrobaculum calidifontis, Metallosphaera sedula, Methanococcus vannielii, Ignicoccus hospitalis, Halobacterium salinarum, Thermococcus onnurineus, Sulfolobus islandicus, Thermococcus gammatolerans, Methanothermobacter thermautotrophicus, Archaeoglobus fulgidus, Pyrococcus horikoshii, Sulfolobus acidocaldarius, Methanocaldococcus jannaschii, Thermococcus kodakarensis, Picrophilus torridus, Methanosarcina mazei, Methanosarcina acetivorans, Methanopyrus kandleri, Pyrococcus furiosus, Pyrobaculum aerophilum, Sulfolobus tokodaii, Methanosarcina thermophila, Thermoplasma volcanium, Sulfolobus solfataricus, Thermoplasma acidophilum, Pyrococcus abyssi, Aeropyrum pernix, Schizosaccharomyces pombe, Saccharomyces cerevisiae, Neurospora crassa, Debaryomyces hansenii, Yarrowia lipolytica, Kluyveromyces lactis, Candida glabrata, Eremothecium gossypii, Encephalitozoon cuniculi; source RHEA
Tetra-mu3-sulfido-tetrairon(1+) => Tetra-mu3-sulfido-tetrairon(2+); enzyme: Pentalenic acid synthase; found in 1 microbe, among them Streptomyces avermitilis; source RHEA
di-mu-Sulfido-diiron(1+) => di-mu-Sulfido-diiron(2+); enzyme: Pentalenolactone synthase; found in 2 microbes, among them Streptomyces arenae, Streptomyces exfoliatus; source RHEA
Sphinganine => Hydrogen Ion; enzyme: Ceramide synthase LAC1; found in 2 microbes, among them Saccharomyces cerevisiae; source RHEA
Malonyl-CoA => noranthrone; enzyme: Norsolorinic acid synthase; found in 4 microbes, among them Dothistroma septosporum, Aspergillus parasiticus, Aspergillus nidulans; source RHEA
di-mu-Sulfido-diiron(1+) => di-mu-Sulfido-diiron(2+); enzyme: Mycocyclosin synthase; found in 2 microbes, among them Mycobacterium tuberculosis; source RHEA
di-mu-Sulfido-diiron(1+) => di-mu-Sulfido-diiron(2+); enzyme: Pulcherriminic acid synthase; found in 1 microbe, among them Bacillus subtilis; source RHEA
(4R)-hydroxysphinganine => Hydrogen Ion; enzyme: Ceramide synthase LAC1; found in 2 microbes, among them Saccharomyces cerevisiae; source RHEA
alpha-Ketoglutarate => Succinic acid; enzyme: Verruculogen synthase; found in 3 microbes, among them Aspergillus fischeri, Aspergillus fumigatus; source RHEA
S-Adenosylmethionine => 5'-Deoxyadenosine; enzyme: tRNA-2-methylthio-N(6)-dimethylallyladenosine synthase; found in 4 microbes, among them Bacillus subtilis, Escherichia coli, Salmonella enterica, Thermotoga maritima; source RHEA